EBV-induced oncogenesis through the PI3K/AKT signaling pathway
Signaling pathways of EBV-induced oncogenesis. Yin Luo, et al. Cancer Cell Int. 2021;21:93. PMC7868022, Fig. 2

EBV-induced oncogenesis through the PI3K/AKT signaling pathway. LMP1 and LMP2A promote angiogenesis through the PI3K/AKT/HIF-1α/CCL5 signaling axis and the PI3K/AKT/mTOR/HIF-1α signaling axis, respectively. LMP1 inhibits PTEN through miRNA-21 and enhances the PI3K/AKT signaling pathway to promote the formation and proliferation of CSCs. EBV-miRNA-BART7-3P can also promote the high expression of β-catenin by inhibiting PTEN, leading to EMT

Candidate Homo sapiens genes, from OCR of the figure and alias matching: MTOR, GSK3B, CCL5, CTNNB1
